Pathway figure: Schematic diagram of the fabrication of FCMM for heterojunction-amplified sono-immunotherapy through activating tumor-specific cuproptosis and cGAS-STING pathway
Paper: Bimetallic Cu/Fe-MOF-based heterojunction sonozymes for triple amplification of sono-immunotherapy through activating tumor-specific cuproptosis and cGAS-STING pathway. Xueyuan Liu, et al. Theranostics. 2026;16(9). PMC12964376, S1
Text mining of the figure suggests these Homo sapiens genes: NOL3, STING1, IRF3, IFNB1, HMGB1, CALCR, CALR, SLC6A8, GNPTAB, CD4, ADAM11, CCL22, ATP8A2, LMNA, FDX1, LIAS, DLAT

Caption: A schematic diagram of the fabrication of FCMM for heterojunction-amplified sono-immunotherapy through activating tumor-specific cuproptosis and cGAS-STING pathway. The MnO2-x coating forms a heterojunction with Fe-Cu-MOF, promoting charge separation and enhancing catalytic efficiency under US irradiation. FCMM exhibits TME-responsive degradation behavior, which can release Mn2+ to activate cGAS-STING pathway and Cu+/Cu2+ to trigger cuproptosis. ROS-mediated ICD, Cu-induced cuproptosis, and Mn-triggered cGAS-STING activation based on FCMM nanoplatforms lead to complete ablation of primary tumors and suppression of distant tumor growth
